Organism: Ceratotherium simum (White rhinoceros) (Square-lipped rhinoceros)

Member: Cytochrome c oxidase subunit 1, gene MT-CO1, UniProt O03198, EC 7.1.1.9
  4 Fe(II)-[cytochrome c] + O2 + 8 H(+)(in) => 4 Fe(III)-[cytochrome c] + 2 H2O + 4 H(+)(out) [RHEA:11436]
  Cofactors: heme, Cu cation
  Location: Mitochondrion inner membrane; Multi-pass membrane protein
  Evidence for the pathway: by similarity

Pathway: oxidative phosphorylation (energy metabolism) in Ceratotherium simum (White rhinoceros) (Square-lipped rhinoceros).
